Left side:
- dTDP-2,6-dideoxy-D-glycero-hex-2-enos-4-ulose [dTDP-2,3-dehydro-2,6-dideoxy-4-keto-α-D-glucose(2−)]: CHEBI:88119; formula C16H20N2O14P2, charge -2; SMILES Cc1cn([C@H]2C[C@H](O)[C@@H](COP(=O)([O-])OP(=O)([O-])O[C@@H]3C=C(O)C(=O)[C@@H](C)O3)O2)c(=O)[nH]c1=O
Right side:
- dTDP-3,4-didehydro-2,6-dideoxy-alpha-D-glucose [dTDP-3,4-didehydro-2,6-dideoxy-α-D-glucose(2−)]: CHEBI:84540; formula C16H20N2O14P2, charge -2; SMILES Cc1cn([C@H]2C[C@H](O)[C@@H](COP(=O)([O-])OP(=O)([O-])O[C@@H]3CC(=O)C(=O)[C@@H](C)O3)O2)c(=O)[nH]c1=O
Reaction SMILES (left to right): CC1=CN([C@H]2C[C@H](O)[C@@H](COP(=O)([O-])OP(=O)([O-])O[C@@H]3C=C(O)C(=O)[C@@H](C)O3)O2)C(=O)NC1=O>>CC1=CN([C@H]2C[C@H](O)[C@@H](COP(=O)([O-])OP(=O)([O-])O[C@@H]3CC(=O)C(=O)[C@@H](C)O3)O2)C(=O)NC1=O
Status: approved, chemically balanced.

Literature: PMID:11035791, PMID:18345667, PMID:20418422, PMID:10770761, PMID:11254130, PMID:11932454

These participants make up RHEA:47980: dTDP-2,6-dideoxy-D-glycero-hex-2-enos-4-ulose = dTDP-3,4-didehydro-2,6-dideoxy-alpha-D-glucose
Cross-references: MetaCyc RXN-12943; KEGG R11034
Comment: RHEA:47980 part of RHEA:47972
